S-adenosyl-L-methionine:1,6-didemethyltoxoflavin N6-methyltransferase (reumycin-forming)
KEGG reaction R12157

[Equation]
S-Adenosyl-L-methionine + 1,6-Didemethyltoxoflavin <=> S-Adenosyl-L-homocysteine + Reumycin

[Compounds]
S-Adenosyl-L-methionine (C00019, C15H22N6O5S)
S-Adenosyl-L-homocysteine (C00021, C14H20N6O5S)
1,6-Didemethyltoxoflavin (C21956, C5H3N5O2)
Reumycin (C21957, C6H5N5O2)

[Substrate-product pairs]
S-Adenosyl-L-methionine / S-Adenosyl-L-homocysteine (RC00003)
1,6-Didemethyltoxoflavin / Reumycin (RC00334)

[Enzymes]
toxoflavin synthase (EC 2.1.1.349)

[Orthologs]
toxoflavin synthase (toxA, K20331)

[Cross-references]
RHEA: 56851
